Compound: S-Alkyl-L-cysteine
KEGG compound C02749

[Properties]
- Formula: C3H6NO2SR

[Reactions]
- S-Alkyl-L-cysteine + H2O <=> Alkyl thiol + Ammonia + Pyruvate (R02953, EC 4.4.1.13)

[Comment]
- Generic compound in reaction hierarchy

[Cross-references]
- PubChem: 5707
